Transport, Mitochondrial in Homo sapiens
Subsystem of Bordbar2011_TissueSpecific-Myocyte_MetablicNetwork (BioModels MODEL1111070002), a genome-scale metabolic model of Homo sapiens. It holds 68 reactions and 23 genes.

1. 2-oxoadipate shuttle (cytosol/mitochondria)
   2-Oxoadipate [cytoplasm] + 2-Oxoglutarate [mitochondrion] <-> 2-Oxoglutarate [cytoplasm] + 2-Oxoadipate [mitochondrion]
   Genes: NM_030631.1

2. malate-alphaketoglutarate transporter
   L-Malate [cytoplasm] + 2-Oxoglutarate [mitochondrion] <-> 2-Oxoglutarate [cytoplasm] + L-Malate [mitochondrion]
   Genes: NM_003562.3

3. citrate transport, mitochondrial
   Citrate [cytoplasm] + H+ [cytoplasm] + L-Malate [mitochondrion] <-> L-Malate [cytoplasm] + Citrate [mitochondrion] + H+ [mitochondrion]
   Genes: NM_005984.1

4. fumarate malate antiport, mitochondrial
   Fumarate [cytoplasm] + L-Malate [mitochondrion] <-> L-Malate [cytoplasm] + Fumarate [mitochondrion]

5. malate oxaloacetate shuttle, mitochondrial
   Oxaloacetate [cytoplasm] + L-Malate [mitochondrion] <-> L-Malate [cytoplasm] + Oxaloacetate [mitochondrion]

6. Malate:sulfite antiport, mitochondrial
   L-Malate [cytoplasm] + Sulfite [mitochondrion] <-> Sulfite [cytoplasm] + L-Malate [mitochondrion]
   Genes: NM_012140.3

7. malate transport, mitochondrial
   L-Malate [cytoplasm] + Phosphate [mitochondrion] <-> Phosphate [cytoplasm] + L-Malate [mitochondrion]
   Genes: NM_012140.3

8. 3-Hydroxy-2-methylpropanoate, proton symporter
   (S)-3-hydroxyisobutyrate [cytoplasm] + H+ [cytoplasm] <-> (S)-3-hydroxyisobutyrate [mitochondrion] + H+ [mitochondrion]
   Genes: NM_003051.3

9. cysteinesulfinate-aspartate mitochondrial shuttle
   L-Glutamate [cytoplasm] + H+ [cytoplasm] + 3-Sulfino-L-alanine [mitochondrion] -> 3-Sulfino-L-alanine [cytoplasm] + L-Glutamate [mitochondrion] + H+ [mitochondrion]
   Genes: NM_003705.2 or NM_014251.2

10. cysteinesulfinate-aspartate mitochondrial shuttle
   L-Aspartate [cytoplasm] + 3-Sulfino-L-alanine [mitochondrion] <-> 3-Sulfino-L-alanine [cytoplasm] + L-Aspartate [mitochondrion]
   Genes: NM_014251.2 or NM_003705.2

11. glutamate aspartate carrier, cytosolic/mitochondrial
   L-Glutamate [cytoplasm] + H+ [cytoplasm] + L-Aspartate [mitochondrion] -> L-Aspartate [cytoplasm] + L-Glutamate [mitochondrion] + H+ [mitochondrion]
   Genes: NM_003705.2 or NM_014251.2

12. L-glutamate reversible transport via proton symport, mitochondrial
   L-Glutamate [cytoplasm] + H+ [cytoplasm] <-> L-Glutamate [mitochondrion] + H+ [mitochondrion]
   Genes: NM_024698.4 or NM_031481.1

13. 4-aminobutanoate mitochondrial transport via diffusion
   4-Aminobutanoate [cytoplasm] <-> 4-Aminobutanoate [mitochondrion]

14. 5-Amino-4-oxopentanoate mitochondrial transport
   5-Amino-4-oxopentanoate [cytoplasm] <-> 5-Amino-4-oxopentanoate [mitochondrion]

15. Aminoacetone transport (mitochondrial)
   Aminoacetone [mitochondrion] -> Aminoacetone [cytoplasm]

16. acetoacetate transport via proton symport, mitochondrial
   Acetoacetate [cytoplasm] + H+ [cytoplasm] <-> Acetoacetate [mitochondrion] + H+ [mitochondrion]
   Genes: NM_003051.3

17. acetate mitochondrial transport via proton symport
   Acetate [cytoplasm] + H+ [cytoplasm] <-> Acetate [mitochondrion] + H+ [mitochondrion]

18. arginine mitochondrial transport via ornithine carrier
   L-Arginine [cytoplasm] + H+ [mitochondrion] <-> H+ [cytoplasm] + L-Arginine [mitochondrion]
   Genes: NM_031947.2 or NM_014252.2

19. ATP/ADP transport, mitochondrial
   ADP [cytoplasm] + ATP [mitochondrion] <-> ATP [cytoplasm] + ADP [mitochondrion]
   Genes: NM_001636.1 or NM_001152.1 or NM_001151.2

20. cardiolipin reversible transport, mitochondria, myocyte
   cardiolipin, myocyte [mitochondrion] <-> cardiolipin, myocyte [cytoplasm]

21. CO2 transport (diffusion), mitochondrial
   CO2 [cytoplasm] <-> CO2 [mitochondrion]

22. D-lactate transport, mitochondrial
   H+ [cytoplasm] + D-Lactate [cytoplasm] <-> H+ [mitochondrion] + D-Lactate [mitochondrion]
   Genes: NM_003051.3

23. formaldehyde transport via diffusion (mitochondrial)
   Formaldehyde [mitochondrion] <-> Formaldehyde [cytoplasm]

24. iron (II) transport
   Fe2+ [cytoplasm] <-> Fe2+ [mitochondrion]
   Genes: NM_016612.2 or NM_031212.2

25. glycerol-3-phosphate transport, mitochondrial
   sn-Glycerol 3-phosphate [cytoplasm] <-> sn-Glycerol 3-phosphate [mitochondrion]

26. Glutamine transport, proton coupled, mitochondria
   L-Glutamine [cytoplasm] + H+ [cytoplasm] <-> L-Glutamine [mitochondrion] + H+ [mitochondrion]

27. L-Glutamate 5-semialdehyde transport, mitochondrial
   L-Glutamate 5-semialdehyde [cytoplasm] <-> L-Glutamate 5-semialdehyde [mitochondrion]

28. glycine passive transport to mitochondria
   Glycine [cytoplasm] <-> Glycine [mitochondrion]

29. hydrogen peroxide mitochondrial transport
   Hydrogen peroxide [cytoplasm] <-> Hydrogen peroxide [mitochondrion]

30. H2O transport, mitochondrial
   H2O [cytoplasm] <-> H2O [mitochondrion]
   Genes: NM_001169.2

31. (R)-3-Hydroxybutanoate mitochondrial transport via H+ symport
   (R)-3-Hydroxybutanoate [cytoplasm] + H+ [cytoplasm] <-> (R)-3-Hydroxybutanoate [mitochondrion] + H+ [mitochondrion]
   Genes: NM_003051.3

32. Hydroxymethylglutaryl-CoA reversible mitochondrial transport
   Hydroxymethylglutaryl-CoA [cytoplasm] <-> Hydroxymethylglutaryl-CoA [mitochondrion]

33. Isoleucine mitochondrial transport
   L-Isoleucine [cytoplasm] <-> L-Isoleucine [mitochondrion]

34. Leucine transport, Homo Sapiens mitochondria
   L-Leucine [cytoplasm] <-> L-Leucine [mitochondrion]

35. Lysine mitochondrial transport via ornithine carrier
   L-Lysine [cytoplasm] + H+ [mitochondrion] <-> H+ [cytoplasm] + L-Lysine [mitochondrion]
   Genes: NM_031947.2 or NM_014252.2

36. 5,10-Methylenetetrahydrofolate transport, diffusion, mitochondrial
   5,10-Methylenetetrahydrofolate [cytoplasm] <-> 5,10-Methylenetetrahydrofolate [mitochondrion]

37. (S)-Methylmalonate semialdehyde transport, mitochondrial
   (S)-Methylmalonate semialdehyde [mitochondrion] <-> (S)-Methylmalonate semialdehyde [cytoplasm]

38. Methylmalonate transport, mitochondrial
   Methylmalonate [mitochondrion] <-> Methylmalonate [cytoplasm]

39. NH3 mitochondrial transport
   Ammonium [cytoplasm] <-> Ammonium [mitochondrion]

40. O2 transport (diffusion)
   O2 [cytoplasm] <-> O2 [mitochondrion]

41. Ornithine/citrulline antiport, mitocondiral
   L-Ornithine [cytoplasm] + L-Citrulline [mitochondrion] + H+ [mitochondrion] <-> L-Citrulline [cytoplasm] + H+ [cytoplasm] + L-Ornithine [mitochondrion]
   Genes: NM_031947.2 or NM_014252.2

42. ornithine transport, mitochondrial
   L-Ornithine [cytoplasm] + H+ [mitochondrion] <-> H+ [cytoplasm] + L-Ornithine [mitochondrion]
   Genes: NM_014252.2 or NM_031947.2

43. Phosphocreatine transport to/from mitochondria via diffusion
   Phosphocreatine [mitochondrion] -> Phosphocreatine [cytoplasm]

44. Heme transport to cytosol
   Protoheme [mitochondrion] <-> Protoheme [cytoplasm]

45. phosphate transporter, mitochondrial
   H+ [cytoplasm] + Phosphate [cytoplasm] <-> H+ [mitochondrion] + Phosphate [mitochondrion]
   Genes: NM_005888.2 or NM_213611.1 or NM_002635.2

46. protoporphyrin transport, mitochondrial
   Protoporphyrin [mitochondrion] <-> Protoporphyrin [cytoplasm]
   Genes: NM_003562.3

47. L-proline transport, diffusion, mitochondrial
   L-Proline [cytoplasm] <-> L-Proline [mitochondrion]

48. putrescine transport, mitochondria
   Putrescine [mitochondrion] <-> Putrescine [cytoplasm]

49. pyruvate transport, mitochondrial
   H+ [cytoplasm] + Pyruvate [cytoplasm] -> H+ [mitochondrion] + Pyruvate [mitochondrion]
   Genes: NM_003051.3

50. Sarcosine transport (mitochondrial)
   Sarcosine [cytoplasm] <-> Sarcosine [mitochondrion]

51. 5,6,7,8-Tetrahydrofolate transport, diffusion, mitochondrial
   5,6,7,8-Tetrahydrofolate [cytoplasm] <-> 5,6,7,8-Tetrahydrofolate [mitochondrion]

52. Urea transport via diffusion
   Urea [cytoplasm] <-> Urea [mitochondrion]
   Genes: NM_020980.3

53. Valine transport, Homo Sapiens passive diffusion
   L-Valine [cytoplasm] <-> L-Valine [mitochondrion]

54. docosahexaenoyl carnitine transport (C22:6Crn, n3)
   docosahexaenoyl carnitine (C22:6Crn, n-3) [cytoplasm] + L-Carnitine [mitochondrion] <-> L-Carnitine [cytoplasm] + docosahexaenoyl carnitine (C22:6Crn, n-3) [mitochondrion]
   Genes: NM_000387.3 or NM_001039355.1

55. docosapentaenoyl carnitine transport (C22:5Crn, n3)
   docosapentaenoyl carnitine (C22:5Crn, n-3) [cytoplasm] + L-Carnitine [mitochondrion] <-> L-Carnitine [cytoplasm] + docosapentaenoyl carnitine (C22:5Crn, n-3) [mitochondrion]
   Genes: NM_000387.3 or NM_001039355.1

56. eicosatetraenoyl carnitine transport (C20:5Crn, n3)
   eicosapentaenoyl carnitine (C20:5Crn, n-3) [cytoplasm] + L-Carnitine [mitochondrion] <-> L-Carnitine [cytoplasm] + eicosapentaenoyl carnitine (C20:5Crn, n-3) [mitochondrion]
   Genes: NM_000387.3 or NM_001039355.1

57. eicosatetraenoyl carnitine transport (C20:4Crn, n6)
   eicosatetraenoyl carnitine (C20:4Crn, n-6) [cytoplasm] + L-Carnitine [mitochondrion] <-> L-Carnitine [cytoplasm] + eicosatetraenoyl carnitine (C20:4Crn, n-6) [mitochondrion]
   Genes: NM_001039355.1 or NM_000387.3

58. eicosatrienoyl carnitine transport (C20:3Crn, n6)
   eicosatrienoyl carnitine (C20:3Crn, n-6) [cytoplasm] + L-Carnitine [mitochondrion] <-> L-Carnitine [cytoplasm] + eicosatrienoyl carnitine (C20:3Crn, n-6) [mitochondrion]
   Genes: NM_000387.3 or NM_001039355.1

59. hexadecenoyl carnitine transprot (C16:1Crn, n7)
   hexadecenoyl carnitine (C16:1Crn, n-7) [cytoplasm] + L-Carnitine [mitochondrion] <-> L-Carnitine [cytoplasm] + hexadecenoyl carnitine (C16:1Crn, n-7) [mitochondrion]
   Genes: NM_001039355.1 or NM_000387.3

60. pentadecanoyl carnitine transferase (C17:0CoA), mitochondrial
   heptadecanoyl carnitine (C17:0Crn) [cytoplasm] + L-Carnitine [mitochondrion] <-> L-Carnitine [cytoplasm] + heptadecanoyl carnitine (C17:0Crn) [mitochondrion]
   Genes: NM_001039355.1 or NM_000387.3

61. octadecenoyl carnitine transport (C18:1Crn, n9)
   octadecenoyl carnitine (C18:1Crn, n9) [cytoplasm] + L-Carnitine [mitochondrion] <-> L-Carnitine [cytoplasm] + octadecenoyl carnitine (C18:1Crn, n9) [mitochondrion]
   Genes: NM_000387.3 or NM_001039355.1

62. octadecadienoyl carnitine transferase (C18:2Crn, n6)
   octadecadienoyl carnitine (C18:2Crn, n-6) [cytoplasm] + L-Carnitine [mitochondrion] <-> L-Carnitine [cytoplasm] + octadecadienoyl carnitine (C18:2Crn, n-6) [mitochondrion]
   Genes: NM_000387.3 or NM_001039355.1

63. octadecatrienoyl carnitine transferase (C18:3Crn, n3)
   octadecatrienoyl carnitine (C18:3Crn, n3) [cytoplasm] + L-Carnitine [mitochondrion] <-> L-Carnitine [cytoplasm] + octadecatrienoyl carnitine (C18:3Crn, n3) [mitochondrion]
   Genes: NM_001039355.1 or NM_000387.3

64. octadecanoyl carnitine transport (C18:0Crn)
   Stearoylcarnitine (C18:0Crn) [cytoplasm] + L-Carnitine [mitochondrion] <-> L-Carnitine [cytoplasm] + Stearoylcarnitine (C18:0Crn) [mitochondrion]
   Genes: NM_000387.3 or NM_001039355.1

65. pentadecanoyl carnitine transport (C15:0Crn)
   pentadecanoylcarnitine (C15:0Crn) [cytoplasm] + L-Carnitine [mitochondrion] <-> L-Carnitine [cytoplasm] + pentadecanoylcarnitine (C15:0Crn) [mitochondrion]
   Genes: NM_001039355.1 or NM_000387.3

66. Palmitoylcarnitine shuttle (C16:0Crn), mitochondrial
   L-Palmitoylcarnitine (C16:0Crn) [cytoplasm] + L-Carnitine [mitochondrion] <-> L-Carnitine [cytoplasm] + L-Palmitoylcarnitine (C16:0Crn) [mitochondrion]
   Genes: NM_001039355.1 or NM_000387.3

67. tetradecanoyl carnitine transport (C14:0Crn)
   tetradecanoylcarnitine (C14:0Crn) [cytoplasm] + L-Carnitine [mitochondrion] <-> L-Carnitine [cytoplasm] + tetradecanoylcarnitine (C14:0Crn) [mitochondrion]
   Genes: NM_001039355.1 or NM_000387.3

68. carnitine O-acetyltransferase
   O-Acetylcarnitine [cytoplasm] + L-Carnitine [cytoplasm] <-> O-Acetylcarnitine [mitochondrion] + L-Carnitine [mitochondrion]